Curated lipid reactions of one Mus musculus enzyme (SwissLipids):

- H2O + leukotriene D4 => leukotriene E4(1-) + glycine [RHEA:48617]

Together, these records describe Dpep2 (Dipeptidase 2, Q8C255), Mus musculus.